SynGO synapse annotation of Rpl35a
GO-CAM causal activity model. Organism: Mus musculus.
Rationale: 18/5/2018 Pim rule: NAS_CPLX_1 rationale: Ribosomes are present in the axonal compartment (Fig.1, RL22 used as marker protein using the RiboTag mouse line; electron and fluorescence microscopy) and protein translation is shown to occur in this compartment (PMID:27321671). RL35A is a generally accepted constituent of the ribosome. No functions of RL35A are known independent from the ribosomal complex. Inference to term "ribosome (GO:0005840)" part_of "presynapse (GO:0098793)" is trivial. C_ref CC: SynGO ID #1681 ("presynaptic ribosome") P_inf CC: SynGO ID #3170 P_inf CC additional: - Distler et al.(2014), PMID:25211037, Table S1, prep:synapse Complex membership: RL35A protein is a fixed member of the 60S ribosomal subunit complex. - Shown in crystal structure (PMID:28138070, see Fig.1, name: el33) - GO annotations to "structural constituent of ribosome (GO:0003735)" (ISO and IEA). Experimental description: "In-depth protein profiling of the postsynaptic density from mouse hippocampus using data-independent acquisition proteomics."

Annotated activities:
1. activity of Rpl35a [author statement without traceable support: PMID 25211037]
   occurs in: ribosome (part of presynapse) [PMID 25211037]

Gene products: Rpl35a